# EHLTING_HORMONE_24H_DBM-FEEDING_DN

Organism: Arabidopsis thaliana
Source: PlantGSEA

Downwnregulated by 24hr hormone related genes affected by DBM feeding. (TableS2a PubmedID:18400103)

Genes (44):
AAO2, ACS4, AT1G17345, AT1G29420, AT1G29430, AT1G29450, AT1G29460, AT1G55880, AT1G72430, AT1G77330, AT2G18010, AT2G21200, AT2G21220, AT3G12830, AT4G34760, AT4G34770, AT4G34790, AT4G34810, AT4G38840, AT4G38860, BZR1, CIPK20, CPN60B, GAI, GASA4,
GASA6, IAA11, IAA19, IAA29, IAA34, IAA7, NCED2, OBP1, PIN3, PIN4, RR16, SAUR19, SAUR22, SAUR24, SAUR27, SAUR28, SAUR63, STY1, XTH4

Collection: Literature
